5-hydroxymethylcytosine
Rattus norvegicus, Comparative Toxicogenomics Database, MeSH C011865

Effects on cell and tissue processes:
- [Permethrin results in increased C-5 methylation of cytosine] which results in increased abundance of 5-hydroxymethylcytosine, in Corpus Striatum (PMID 31175960)
- [Trichloroethylene results in increased DNA modification] which results in increased abundance of 5-hydroxymethylcytosine, in Placenta (PMID 30468822)
